Possible Homo sapiens genes, matched automatically to the figure's text: CGAS, ZBP1, NLRP3, AIM2, PINK1, TLR9, RIPK3, MYD88, TBK1, IRF3

Caption: The primary cytoplasmic DNA sensors activated by cytosolic mtDNA. Upon mtDNA leakage into the cytosol, various forms of mtDNA activate DNA sensors including cGAS, NLRP3, AIM2, TLR9, and ZBP1, thereby triggering inflammatory responses, necroptosis, and PANoptosis. The cGAS-STING signaling pathway and NLRP3 inflammasome exhibit varying degrees of crosstalk with mitochondrial autophagy, with the NLRP3 inflammasome further promoting ox-mtDNA leakage by enhancing mtROS production
Paper: Mitochondrial DNA leakage: underlying mechanisms and therapeutic implications in neurological disorders. Guangming Zhang, et al. J Neuroinflammation. 2025;22(NA). PMC11806845, F6
Pathway figure: Primary cytoplasmic DNA sensors activated by cytosolic mtDNA
